Organism: Azotobacter vinelandii AvOP
Source: RegPrecise 3
Regulator type: Transcription factor
Regulation mode: repressor
Size: 1 genes in 1 operons
Method: comparative genomics reconstruction; positions are relative to the first gene's start codon

Regulated operons:
- rpoS. Site: CCTCAAACGGCAGTTTGAAT at -422 (score 4.8). Genes: rpoS (Avin_38680): RNA polymerase sigma factor RpoS.

Regulon: PsrA regulon
Biological process: Fatty acid degradation
Effector: Oleate
Regulator family: TetR
Regulator locus tag: Avin_14520
Regulog: PsrA - Pseudomonadaceae
